CDH8
Type: protein
Organism: Homo sapiens
Identifier: P55286
Protein name: Cadherin-8

Curated causal relations that act on it:
- calcium(2+) (small molecule) up-regulates the activity of CDH8 by chemical activation.
  Evidence (PMID 22535893; Homo sapiens): Cadherins are Ca(2+)-dependent cell-cell adhesion molecules that play critical roles in animal morphogenesis.